L-lyxopyranose = L-xylulose
Rhea reaction RHEA:28058

Left side:
- L-lyxopyranose: CHEBI:62321; formula C5H10O5, charge 0; SMILES OC1OC[C@H](O)[C@@H](O)[C@H]1O
Right side:
- L-xylulose: CHEBI:17399; formula C5H10O5, charge 0; SMILES O=C(CO)[C@H](O)[C@@H](O)CO
Reaction SMILES (left to right): OC1OC[C@H](O)[C@@H](O)[C@H]1O>>O=C(CO)[C@H](O)[C@@H](O)CO
Status: approved, chemically balanced.
Cross-references: EcoCyc LYXISOM-RXN; MetaCyc LYXISOM-RXN; KEGG R01906

Enzymes curated in Swiss-Prot (1 proteins, 1 organisms):
- Escherichia coli (strain K12): rhaA, L-rhamnose isomerase (P32170; experimental; PMID:1650346)

Literature: PMID:38430263, PMID:1650346
